Ligand: flufenamic acid
Type: synthetic organic, approved drug

Targets:
- CaCC [ANO1] (inhibitor, inhibition, non-selective; human)
- Cx23 [GJE1] (inhibitor, non-selective; human)
- Cx25 [GJB7] (inhibitor, non-selective; human)
- Cx26 [GJB2] (inhibitor, non-selective; human)
- Cx30 [GJB6] (inhibitor, non-selective; human)
- Cx30.2 [GJC3] (inhibitor, non-selective; human)
- Cx30.3 [GJB4] (inhibitor, non-selective; human)
- Cx31 [GJB3] (inhibitor, non-selective; human)
- Cx31.1 [GJB5] (inhibitor, non-selective; human)
- Cx31.9 [GJD3] (inhibitor, non-selective; human)
- Cx32 [GJB1] (inhibitor, non-selective; human)
- Cx36 [GJD2] (inhibitor, non-selective; human)
- Cx37 [GJA4] (inhibitor, non-selective; human)
- Cx40 [GJA5] (inhibitor, non-selective; human)
- Cx40.1 [GJD4] (inhibitor, non-selective; human)
- Cx43 [GJA1] (inhibitor, non-selective; human)
- Cx45 [GJC1] (inhibitor, non-selective; human)
- Cx46 [GJA3] (inhibitor, non-selective; human)
- Cx47 [GJC2] (inhibitor, non-selective; human)
- Cx50 [GJA8] (inhibitor, non-selective; human)
- Cx59 [GJA9] (inhibitor, non-selective; human)
- Cx62 [GJA10] (inhibitor, non-selective; human)
- TAS2R14 [TAS2R14] (agonist; pEC50 6.6; human; PMID 31236627, 38776963)
- KNa1.2 [KCNT2] (activator, agonist; pEC50 8.9; human; PMID 20176855, 22851714)
- Px1 [PANX1] (inhibitor, non-selective; human; little block by flufenamic acid)
- Px2 [PANX2] (inhibitor, non-selective; human; little block by flufenamic acid)
- Px3 [PANX3] (inhibitor, non-selective; human; little block by flufenamic acid)
- TRPA1 [Trpa1] (activator, activation, non-selective; pEC50 3.8; rat; PMID 19888597)
- TRPC5 [TRPC5] (channel blocker, non-selective; human)
- TRPM2 [TRPM2] (channel blocker, antagonist, non-selective; human; PMID 18204483, 15275834)
- TRPM4 [Trpm4] (gating inhibitor, antagonist, non-selective; pIC50 5.6; mouse; PMID 15670874)
- TRPM5 [TRPM5] (channel blocker, non-selective; pIC50 4.6; human)
- TRPP2 [PKD2L1] (channel blocker; human; PMID 10517637)